Fap
Organism: Mus musculus
Protein name: Prolyl endopeptidase FAP

Ligands in cell-cell communication lists:
Npy (Pro-neuropeptide Y): listed by Baccin 2020, Cain 2020, CellTalkDB, LIANA mouse consensus, OmniPath ligrecextra, Skelly 2018; secreted ligand; curators' verdict: correct; PMID 26621486, 21314817
Pyy (Peptide YY): listed by Baccin 2020, Cain 2020, LIANA mouse consensus, Skelly 2018; secreted ligand; curators' verdict: not expressed
Gip (Gastric inhibitory polypeptide): listed by LIANA mouse consensus
Grp (Gastrin-releasing peptide): listed by LIANA mouse consensus
H3BK86: listed by OmniPath ligrecextra; PMID 21314817
Pam (Peptidyl-glycine alpha-amidating monooxygenase): listed by LIANA mouse consensus
Tac1 (Protachykinin-1): listed by LIANA mouse consensus